SRP68 (signal recognition particle 68kDa)
Signalling relations curated in SPIKE. Organism: Homo sapiens.

Interacts with: HLA-B (Y2H) [PMID 17145710]